A compound

Properties
* Formula: C15H20O3
* Exact mass: 248.1412
* Mol weight: 248.32

Name of this compound: Atractylenolide III
KEGG compound C17887

Cross-references
* PubChem: 163311882
* KNApSAcK: C00012921
